MNXR120708: reaction in the MetaNetX namespace

Reaction: S-adenosyl-L-homocysteine (MNXM1102167) + H(+) (MNXM1) + echinomycin (MNXM740370) = S-adenosyl-L-methionine (MNXM1363767) + triostin A (MNXM740982)
Mass and charge balanced.
Compounds:
- S-adenosyl-L-homocysteine (MNXM1102167; chebi:57856), C14H20N6O5S, charge 0, SMILES NC1=NC=NC2=C1N=CN2[C@@H]1O[C@H](CSCC[C@H]([NH3+])C(=O)[O-])[C@@H](O)[C@H]1O
- H(+) (MNXM1; mnx:PROTON), H, charge 1, SMILES [H+]
- echinomycin (MNXM740370; metacycM:CPD-18530), C51H64N12O12S2, charge 0, SMILES CSC1SCC2C(=O)N(C)[C@@H](C(C)C)C(=O)OC[C@@H](NC(=O)C3=NC4=C(C=CC=C4)N=C3)C(=O)N[C@@H](C)C(=O)N(C)C1C(=O)N(C)[C@@H](C(C)C)C(=O)OC[C@@H](NC(=O)C1=NC3=C(C=CC=C3)N=C1)C(=O)N[C@@H](C)C(=O)N2C
- S-adenosyl-L-methionine (MNXM1363767; chebi:59789), C15H23N6O5S, charge 1, SMILES C[S+](CC[C@H]([NH3+])C(=O)[O-])C[C@H]1O[C@@H](N2C=NC3=C2N=CN=C3N)[C@H](O)[C@@H]1O
- triostin A (MNXM740982; metacycM:CPD-18541), C50H62N12O12S2, charge 0, SMILES CC(C)[C@H]1C(=O)OC[C@@H](NC(=O)C2=CN=C3C=CC=CC3=N2)C(=O)N[C@@H](C)C(=O)N(C)[C@@H]2CSSC[C@H](C(=O)N1C)N(C)C(=O)[C@H](C)NC(=O)[C@H](NC(=O)C1=CN=C3C=CC=CC3=N1)COC(=O)[C@H](C(C)C)N(C)C2=O
EC numbers: 2.1.1

The same reaction in each source database:
- MetaCyc RXN-17166: S-adenosyl-L-methionine + triostin A => S-adenosyl-L-homocysteine + echinomycin + H+
- ModelSEED rxn46735: S-Adenosyl-L-methionine + triostin A = S-Adenosyl-homocysteine + H+ + actinoleukin
